Protein: Pacsin2 (protein kinase C and casein kinase substrate in neurons 2)
Species: Mus musculus
Database: PhosphoSitePlus regulatory sites
Protein type: Adaptor/scaffold; Motility/polarity/chemotaxis
UniProt: Q9WVE8

Modified sites with a known effect (1):
- S313 phosphorylation: ADLNRTLsRREKKKA | function: intracellular localization | note: membrane binding affinity and tubulation decreased | PMID 26092940
